Identifying AKAPs in Cells and Tissues
AKAP Signaling Islands: Venues for Precision Pharmacology. Mitchell H. Omar, et al. Trends Pharmacol Sci. ;41(12):933-946. PMC7890593, F3

(A) RII overlay shows binding of RII probe to AKAP helices after SDS-PAGE and immobilization on a membrane. The left lane was preincubated with the AKAP disruptor peptide Ht31 prior to RII incubation. Arrows indicate subsequently identified AKAPs in the right lane. (Images adapted from []). (B) Diagram depicting a proximity biotinylation experiment using an AKAP as the bait molecule fused to the promiscuous biotin ligase miniTurbo. Once labeled, the proteins are isolated and subjected to denaturing wash conditions. (C) Mass spectrometry identification and pathway analysis can yield protein interaction networks and candidate cell processes. Network depicted represents proteins that associate significantly more with a nuclear AKAP18 isoform versus a cytosolic isoform. Blue nodes indicate proteins involved in RNA splicing (Figure adapted from []). Abbreviations: AKAP, A-kinase anchoring protein; PKA, protein kinase A; R, receptor.

Possible Homo sapiens genes, matched automatically to the figure's text: SART3, DIDO1, SART1, RBM25, SON, DHX15, CHERP, ASCC3, HNRNPF, SF3B1, SLU7, NUP153, THRAP3, BCLAF1, INCENP, RBM14, KIF23, TPX2
Possible Mus musculus genes, matched automatically to the figure's text: Sart3, Dido1, Sart1, Rbm25, Son, Dhx15, Cherp, Ascc3, Hnrnpf, Sf3b1, Slu7, Nup153, Thrap3, Bclaf1, Incenp, Rbm14, Kif23, Tpx2
